Organism: Methanosarcina barkeri (strain Fusaro / DSM 804)

Sub-pathway: L-serine from 3-phospho-D-glycerate
Step 2 of 3: Phosphoserine aminotransferase, gene serC (Mbar_A1294), UniProt P52878, EC 2.6.1.52
  O-phospho-L-serine + 2-oxoglutarate = 3-phosphooxypyruvate + L-glutamate [RHEA:14329]
  4-(phosphooxy)-L-threonine + 2-oxoglutarate = (R)-3-hydroxy-2-oxo-4-phosphooxybutanoate + L-glutamate [RHEA:16573]
  Cofactors: pyridoxal 5'-phosphate
  Location: Cytoplasm

Pathway: L-serine biosynthesis (amino-acid biosynthesis) in Methanosarcina barkeri (strain Fusaro / DSM 804).
